References for The Snake Cytotoxin (SCT) Family (TC 1.C.74)
===========================================================

Chien, K.Y., C.M. Chiang, Y.C. Hseu, A.A. Vyas, G.S. Rule, and W. Wu. (1994). Two distinct types of cardiotoxin as revealed by the structure and activity relationship of their interaction with zwitterionic phospholipid dispersions. J. Biol. Chem. 269: 14473-14483.
Maeda, S., J. Xu, F.M. N Kadji, M.J. Clark, J. Zhao, N. Tsutsumi, J. Aoki, R.K. Sunahara, A. Inoue, K.C. Garcia, and B.K. Kobilka. (2020). Structure and selectivity engineering of the M muscarinic receptor toxin complex. Science 369: 161-167.
Tjong, S.C., P.L. Wu, C.M Wang, W.N. Huang, N.L. Ho, and W.G. Wu. (2007). Role of glycosphingolipid conformational change in membrane pore forming activity of cobra cardiotoxin. Biochemistry. 46(43):12111-12123.
Wang, C.H., J.H. Liu, S.C. Lee, C.D. Hsiao, and W.G. Wu. (2006). Glycosphingolipid-facilitated membrane insertion and internalization of cobra cardiotoxin. The sulfatide.cardiotoxin complex structure in a membrane-like environment suggests a lipid-dependent cell-penetrating mechanism for membrane binding polypeptides. J. Biol. Chem. 281: 656-667.